Alkaline ceramidase 2 (gene ACER2, UniProt Q5QJU3, HMDBP09163, locus 9p22.1); also called Acylsphingosine deacylase 3-like, AlkCDase 2, Alkaline CDase 2, N-acylsphingosine amidohydrolase 3-like, haCER2

Organism: Homo sapiens
Type: enzyme
EC: 3.5.1.-, 3.5.1.23
Location: Golgi apparatus membrane; Multi-pass membrane protein
General function: Involved in hydrolase activity, acting on carbon-nitrogen (but not peptide) bonds, in linear amides
Specific function: Hydrolyzes the sphingolipid ceramide into sphingosine and free fatty acid. Unsaturated long-chain ceramides are the best substrates, saturated long-chain ceramides and unsaturated very long-chain ceramides are good substrates, whereas saturated very long-chain ceramides and short-chain ceramides were poor substrates. The substrate preference is D-erythro-C(18:1)-, C(20:1)-, C(20:4)-ceramide > D-erythro-C(16:0)-, C(18:0), C(20:0)-ceramide > D-erythro-C(24:1)-ceramide > D-erythro-C(12:0)-ceramide, D-erythro-C(14:0)-ceramides > D-erythro-C(24:0)-ceramide > D-erythro-C(6:0)-ceramide. Inhibits the maturation of protein glycosylation in the Golgi complex, including that of integrin beta-1 (ITGB1) and of LAMP1, by increasing the levels of sphingosine. Inhibits cell adhesion by reducing the level of ITGB1 in the cell surface. May have a role in cell proliferation and apoptosis that seems to depend on the balance between sphingosine and sphingosine-1-phosphate.
Domains: aPHC (PF05875)

Reactions
N-acylsphingosine + Water = a carboxylate + Sphingosine (experimental data)
N-Acylsphingosine + Water = Fatty acid + Sphingosine (experimental data; R01494)
Dihydroceramide + Water = Fatty acid + Sphinganine (experimental data; R06518)
Phytoceramide + Water = Fatty acid + Phytosphingosine (experimental data; R06528)

Associated metabolites
Cer(d18:1/18:0); Cer(d18:1/12:0); Cer(d18:1/24:0); Cer(d18:1/16:0); Cer(d18:1/22:0); Cer(d18:1/25:0); Cer(d18:1/20:0); Cer(d18:1/26:0); Cer(d18:1/18:1(9Z)); Sphingosine; Cer(d18:1/23:0); Cer(d18:1/24:1(15Z)); Dihydroceramide; Cer(t18:0/16:0); Cer(d18:0/12:0); Cer(d18:0/14:0); Cer(d18:0/16:0); Cer(d18:0/18:0); Cer(d18:0/18:1(11Z)); Cer(d18:0/18:1(9Z)); Cer(d18:0/20:0); Cer(d18:0/22:0); Cer(d18:0/22:1(13Z)); Cer(d18:0/23:0); Cer(d18:0/24:0); Cer(d18:0/24:1(15Z)); Cer(d18:0/25:0); Cer(d18:0/26:0); Cer(d18:0/26:1(17Z)); Cer(d18:1/14:0); Cer(d18:1/18:1(11Z)); Cer(d18:1/22:1(13Z)); Tridecanoic acid; Myristic acid; Palmitic acid; Heptadecanoyl CoA; Stearic acid; Arachidonic acid; Arachidic acid; 3-O-Sulfogalactosylceramide (d18:1/24:0); Galabiosylceramide (d18:1/9Z-18:1); Galabiosylceramide (d18:1/16:0); Galabiosylceramide (d18:1/18:0); Galabiosylceramide (d18:1/20:0); Galabiosylceramide (d18:1/22:0); Galabiosylceramide (d18:1/24:1(15Z)); Galabiosylceramide (d18:1/26:1(17Z)); Galabiosylceramide (d18:1/26:0); Galabiosylceramide (d18:1/24:0); Galabiosylceramide (d18:1/25:0); LacCer(d18:1/12:0); LacCer(d18:1/24:1(15Z)); LacCer(d18:1/26:1(17Z)); LacCer(d18:1/26:0); LacCer(d18:1/25:0); Trihexosylceramide (d18:1/12:0); Trihexosylceramide (d18:1/9Z-18:1); Trihexosylceramide (d18:1/16:0); Trihexosylceramide (d18:1/18:0); Trihexosylceramide (d18:1/20:0); Trihexosylceramide (d18:1/22:0); Trihexosylceramide (d18:1/24:1(15Z)); Trihexosylceramide (d18:1/26:1(17Z)); Trihexosylceramide (d18:1/24:0); Trihexosylceramide (d18:1/25:0); Tetrahexosylceramide (d18:1/12:0); Tetrahexosylceramide (d18:1/9Z-18:1); Tetrahexosylceramide (d18:1/16:0); Tetrahexosylceramide (d18:1/18:0); Tetrahexosylceramide (d18:1/20:0); Tetrahexosylceramide (d18:1/22:0); Tetrahexosylceramide (d18:1/24:1(15Z)); Tetrahexosylceramide (d18:1/26:1(17Z)); Tetrahexosylceramide (d18:1/26:0); Tetrahexosylceramide (d18:1/24:0); Tetrahexosylceramide (d18:1/25:0); GlcCer(d18:1/12:0); GlcCer(d18:1/9Z-18:1); GlcCer(d18:1/16:0); GlcCer(d18:1/18:0); GlcCer(d18:1/20:0); GlcCer(d18:1/22:0); GlcCer(d18:1/24:1(15Z)); GlcCer(d18:1/26:1(17Z)); GlcCer(d18:1/26:0); GlcCer(d18:1/24:0); GlcCer(d18:1/25:0); LacCer(d18:1/16:0); Galactosylceramide (d18:1/16:0); Galactosylceramide (d18:1/18:0); Galactosylceramide (d18:1/20:0); Galactosylceramide (d18:1/22:0); Galactosylceramide (d18:1/24:1(15Z)); Galactosylceramide (d18:1/26:1(17Z)); Galactosylceramide (d18:1/18:1(9Z)); LacCer(d18:1/18:0); Lactosyceramide (d18:1/18:1(9Z)); LacCer(d18:1/22:0); LacCer(d18:1/24:0); Inositol-P-ceramide; Mannosyl-diinositol-phosphorylceramide; Mannosyl-inositol-phosphorylceramide; 3-O-Sulfogalactosylceramide (d18:1/12:0); 3-O-Sulfogalactosylceramide (d18:1/14:0); 3-O-Sulfogalactosylceramide (d18:1/16:0); 3-O-Sulfogalactosylceramide (d18:1/18:0); 3-O-Sulfogalactosylceramide (d18:1/20:0); 3-O-Sulfogalactosylceramide (d18:1/22:0); 3-O-Sulfogalactosylceramide (d18:1/18:1(9Z)); 3-O-Sulfogalactosylceramide (d18:1/24:1(15Z)); 3-O-Sulfogalactosylceramide (d18:1/26:1(17Z)); Galactosylceramide (d18:1/12:0); Galactosylceramide (d18:1/14:0); Heptadecanoic acid; Pentadecanoic acid; Phytosphingosine; Sphinganine; Water

Pathways
sphingolipid metabolism

Gene Ontology
Biological process: positive regulation of cell death; phospholipid metabolic process; sphingosine biosynthetic process; activation of cysteine-type endopeptidase activity involved in apoptotic process; cellular response to drug; ceramide metabolic process; negative regulation of cell adhesion mediated by integrin; negative regulation of cell-matrix adhesion; negative regulation of protein glycosylation in Golgi; positive regulation of cell proliferation; response to retinoic acid
Cellular component: integral to Golgi membrane
Component: cell part; membrane part; intrinsic to membrane; integral to membrane
Function: hydrolase activity; catalytic activity; hydrolase activity, acting on carbon-nitrogen (but not peptide) bonds; hydrolase activity, acting on carbon-nitrogen (but not peptide) bonds, in linear amides
Molecular function: dihydroceramidase activity
Process: membrane lipid metabolic process; metabolic process; primary metabolic process; lipid metabolic process; cellular lipid metabolic process; sphingolipid metabolic process; sphingoid metabolic process; ceramide metabolic process

References
PMID 15489334, PMID 15164053, PMID 15498874, PMID 16940153, PMID 18945876